Pathway figure: Haemostasis and fibrinolysis
Paper: The relationship between pancreatic cancer and hypercoagulability: a comprehensive review on epidemiological and biological issues. Elena Campello, et al. Br J Cancer. 2019 Aug 27;121(5):359-371. PMC6738049, F2
Possible Homo sapiens genes, matched automatically to the figure's text: TF, PSCA, TFPI, PLG

Caption: Mechanisms of haemostasis and fibrinolysis. Activators of both the intrinsic and extrinsic pathways are shown. Abbreviations: calcium ion (Ca++), cell-free deoxyribonucleic acid (cfDNA), high molecular weight kininogen (HK), prekallikrein (PK), kallikrein (KK), microvesicle (MV), phosphatidylserine-containing phospholipid (PS), tissue factor (TF), tissue factor pathway inhibitor (TFPI), tissue type plasminogen activator (tPA), urokinase type plasminogen activator (uPA), plasminogen activator inhibitor 1 (PAI1)
